# Mitochondrial ornithine transporter 2 (SLC25A2, UniProt Q9BXI2)

Organism: Homo sapiens

## Function
Ornithine transport across inner mitochondrial membrane, from the cytoplasm to the matrix.

## Transport
L-Lysine: Cytoplasm => Mitochondrion; transporter in Mitochondrial Inner Membrane